# Ipriflavone (JP18/INN)
KEGG drug D01338
Also called: Osten (TN)

## Properties
* Formula: C18H16O3
* Exact mass: 280.1099
* Mol weight: 280.32

## Efficacy
* Osteoporosis agent

## Class
* Musculo-skeletal system agent
* DG03232  Osteoporosis agent

## Classification
* Anatomical Therapeutic Chemical (ATC) classification > M MUSCULO-SKELETAL SYSTEM > M05 DRUGS FOR TREATMENT OF BONE DISEASES > M05B DRUGS AFFECTING BONE STRUCTURE AND MINERALIZATION > M05BX Other drugs affecting bone structure and mineralization > M05BX01 Ipriflavone
* Drug groups > Musculo-skeletal system agent > DG03232  Osteoporosis agent
* Drugs listed in the Japanese Pharmacopoeia > Chemicals

## Comment
* synthetic isoflavone
* ATC code: M05BX01

## Cross-references
* CAS: 35212-22-7
* PubChem: 7848401
* LigandBox: D01338
* NIKKAJI: J19.468I
